# MAP4K1 (mitogen-activated protein kinase kinase kinase kinase 1)

Organism: Homo sapiens
Source: iPTMnet

Substrates (phosphorylation sites) (3):
- LCP2 (lymphocyte cytosolic protein 2): S376 (SIGNOR); PMID 17353368
- MAP3K11 (mitogen-activated protein kinase kinase kinase 11): S281 (HPRD); S281 (SIGNOR); S281 (UniProt); PMID 11053428
- MAP4K1 (mitogen-activated protein kinase kinase kinase kinase 1): S376 (HPRD); S377 (HPRD); S407 (HPRD); S421 (HPRD); S586 (HPRD); Y381 (HPRD); T165 (SIGNOR); S171 (UniProt); T165 (UniProt); T175 (UniProt); T355 (UniProt); PMID 17192257, 15743830, 24362026
